Organisms with evidence: Zea mays, Arabidopsis thaliana
Source: PlantCyc 17.0

Reactions in order:
1. UDP-α-D-glucose + (indol-3-yl)acetate => 1-O-(indol-3-ylacetyl)-β-D-glucose + UDP (EC 2.4.1.121)
   enzyme: Glyma.14G198100 [Glycine max], encoded by Glyma.14G198100
   enzyme: indole-3-acetic acid glucosyltransferase [Arabidopsis thaliana], encoded by UGT74D1 (AT2G31750)
   enzyme: UDP-glucose:indole-3-acetate b-D-glucosyltransferase [Zea mays], encoded by iaglu; inhibited by a phosphatidylethanolamine, 2,4-dichlorophenoxyacetate, a 1-phosphatidyl-1D-myo-inositol, N-β-D-glucosyl-(indol-3-yl)acetate, pyrophosphate, trans-zeatin, a phosphatidate, UDP; evidence: PMID 11537439. Note: The enzyme has stringent substrate specificity for both the sugar donor (UDP-glucose) and acceptor (IAA). ADP, CDP, or GDP-glucose cannot be used as a sugar donor, nor does UDP-galactose or UDP-xylose. Substrates having similar chemical structure as IAA, such as coumaric acid, cannot be used as the glucose acceptor.
   enzyme: Glyma.10G262700 [Glycine max], encoded by Glyma.10G262700
   enzyme: Glyma.17G166500 [Glycine max], encoded by Glyma.17G166500
   enzyme: Glyma.02G231000 [Glycine max], encoded by Glyma.02G231000
   enzyme: indole-3-acetic acid glucosyltransferase [Arabidopsis thaliana], encoded by UGT84B1 (AT2G23260); evidence: PMID 12445128, 11042207. Note: Out of 10 putative UDP-glucosyltransferases from the Arabidopsis genome, only UGT84B1 showed high activity towards IAA in an in-vitro assay using purified recombinant proteins. This protein was also shown to be able to catalyze the glucosylation of the naturally-occuring 2-cis-abscisate, as well as its 'unnatural' counterpart: (-)-ABA. The significance of the dual glucosylation of this enzyme remains uncertain. When constitutively overexpressed in planta the UGT84B1 gene was shown to be able to disturb IAA homeostasis [PMID 11042207, 12445128].
2. myo-inositol + 1-O-(indol-3-ylacetyl)-β-D-glucose => 1D-1-O-(indol-3-yl)acetyl-myo-inositol + β-D-glucopyranose (EC 2.3.1.72)
   enzyme: indole-3-acetyl-β-1-D-glucoside:myo-inositol indoleacetyltransferase [Zea mays], gene not recorded (protein IAA-myo-inositol synthase)
3. UDP-β-L-arabinopyranose + 1D-1-O-(indol-3-yl)acetyl-myo-inositol => H+ + UDP + (indol-3-yl)acetyl-myo-inositol L-arabinoside (EC 2.4.2.34)
   no enzyme is linked to this step in the database
4. UDP-α-D-galactose + 1D-1-O-(indol-3-yl)acetyl-myo-inositol => H+ + 5-O-(indol-3-ylacetyl-myo-inositol) D-galactoside + UDP (EC 2.4.1.156)
   enzyme: UDP-galactose:indol-3-ylacetyl-myo-inositol 5-O-D-galactosyltransferase [Zea mays], gene not recorded (protein indol-3-ylacetyl-myo-inositol galactoside synthase)
   follows step 2
5. (indol-3-yl)acetate + L-phenylalanine + ATP => H+ + (indol-3-yl)acetyl-L-phenylalanine + AMP + pyrophosphate (EC 6.3)
   enzyme: indole-3-acetyl-phenylalanine synthetase [Arabidopsis thaliana], encoded by AT1G28130; evidence: PMID 15659623. Note: By conjugating amino acids to the potent phytohormone, indole-3-acetic acid (IAA), this enzyme helps to reduce the level of free auxin available in cells. GH3.17 can use a wide variety of amino acids as substrates in vitro, but the exact reactions catalyzed by this enzyme in vivo remain unknown.
   enzyme: indole-3-acetyl-phenylalanine synthetase [Arabidopsis thaliana], encoded by AT2G23170, AT4G37390; evidence: PMID 15659623. Note: By conjugating amino acids to the potent phytohormone, indole-3-acetic acid (IAA), this enzyme helps to reduce the level of free auxin available in cells. GH3.2 can use a wide variety of amino acids as substrates and it can also act on indole-3-butyric acid in vitro, but the exact reactions catalyzed by this enzyme in vivo remain unknown.
   enzyme: indole-3-acetyl-phenylalanine synthetase [Arabidopsis thaliana], encoded by AT4G27260; evidence: PMID 15659623. Note: By conjugating amino acids to the potent phytohormone, indole-3-acetic acid (IAA), this enzyme helps to reduce the level of free auxin available in cells. GH3.5 can use a wide variety of amino acids as substrates and it can also act on indole-3-butyric acid in vitro, but the exact reactions catalyzed by this enzyme in vivo remain unknown.
   enzyme: indole-3-acetyl-phenylalanine synthetase [Arabidopsis thaliana], encoded by AT5G54510; evidence: PMID 15659623. Note: By conjugating amino acids to the potent phytohormone, indole-3-acetic acid (IAA), this enzyme helps to reduce the level of free auxin available in cells. GH3.6 can use a wide variety of amino acids as substrates and it can also act on indole-3-butyric acid in vitro, but the exact reactions catalyzed by this enzyme in vivo remain unknown.
   enzyme: indole-3-acetyl-phenylalanine synthetase [Arabidopsis thaliana], encoded by AT1G59500; evidence: PMID 15659623. Note: By conjugating amino acids to the potent phytohormone, indole-3-acetic acid (IAA), this enzyme helps to reduce the level of free auxin available in cells. GH3.4 can use a wide variety of amino acids as substrates and it can also act on indole-3-butyric acid in vitro, but the exact reactions catalyzed by this enzyme in vivo remain unknown.
6. (indol-3-yl)acetate + L-valine + ATP => H+ + (indol-3-yl)acetyl-L-valine + AMP + pyrophosphate (EC 6.3)
   enzyme: indole-3-acetyl-valine synthetase [Arabidopsis thaliana], encoded by AT2G23170; evidence: PMID 15659623. Note: By conjugating amino acids to the potent phytohormone, indole-3-acetic acid (IAA), this enzyme helps to reduce the level of free auxin available in cells. GH3.2 can use a wide variety of amino acids as substrates and it can also act on indole-3-butyric acid in vitro, but the exact reactions catalyzed by this enzyme in vivo remain unknown.
   enzyme: indole-3-acetyl-valine synthetase [Arabidopsis thaliana], encoded by AT4G27260; evidence: PMID 15659623. Note: By conjugating amino acids to the potent phytohormone, indole-3-acetic acid (IAA), this enzyme helps to reduce the level of free auxin available in cells. GH3.5 can use a wide variety of amino acids as substrates and it can also act on indole-3-butyric acid in vitro, but the exact reactions catalyzed by this enzyme in vivo remain unknown.
   enzyme: indole-3-acetyl-valine synthetase [Arabidopsis thaliana], encoded by AT5G54510; evidence: PMID 15659623. Note: By conjugating amino acids to the potent phytohormone, indole-3-acetic acid (IAA), this enzyme helps to reduce the level of free auxin available in cells. GH3.6 can use a wide variety of amino acids as substrates and it can also act on indole-3-butyric acid in vitro, but the exact reactions catalyzed by this enzyme in vivo remain unknown.
7. (indol-3-yl)acetate + L-glutamine + ATP => H+ + (indol-3-yl)acetyl-L-glutamine + AMP + pyrophosphate (EC 6.3)
   enzyme: indole-3-acetyl-glutamine synthetase [Arabidopsis thaliana], encoded by AT1G28130; evidence: PMID 15659623. Note: By conjugating amino acids to the potent phytohormone, indole-3-acetic acid (IAA), this enzyme helps to reduce the level of free auxin available in cells. GH3.17 can use a wide variety of amino acids as substrates in vitro, but the exact reactions catalyzed by this enzyme in vivo remain unknown.
   enzyme: indole-3-acetyl-glutamine synthetase [Arabidopsis thaliana], encoded by AT4G27260; evidence: PMID 15659623. Note: By conjugating amino acids to the potent phytohormone, indole-3-acetic acid (IAA), this enzyme helps to reduce the level of free auxin available in cells. GH3.5 can use a wide variety of amino acids as substrates and it can also act on indole-3-butyric acid in vitro, but the exact reactions catalyzed by this enzyme in vivo remain unknown.
   enzyme: indole-3-acetyl-glutamine synthetase [Arabidopsis thaliana], encoded by AT5G54510; evidence: PMID 15659623. Note: By conjugating amino acids to the potent phytohormone, indole-3-acetic acid (IAA), this enzyme helps to reduce the level of free auxin available in cells. GH3.6 can use a wide variety of amino acids as substrates and it can also act on indole-3-butyric acid in vitro, but the exact reactions catalyzed by this enzyme in vivo remain unknown.
   enzyme: indole-3-acetyl-glutamine synthetase [Arabidopsis thaliana], encoded by AT1G59500; evidence: PMID 15659623. Note: By conjugating amino acids to the potent phytohormone, indole-3-acetic acid (IAA), this enzyme helps to reduce the level of free auxin available in cells. GH3.4 can use a wide variety of amino acids as substrates and it can also act on indole-3-butyric acid in vitro, but the exact reactions catalyzed by this enzyme in vivo remain unknown.
   enzyme: indole-3-acetyl-glutamine synthase [Arabidopsis thaliana], encoded by AT4G37390; evidence: PMID 15659623. Note: By conjugating amino acids to the potent phytohormone, indole-3-acetic acid (IAA), this enzyme helps to reduce the level of free auxin available in cells. GH3.2 can use a wide variety of amino acids as substrates and it can also act on indole-3-butyric acid in vitro, but the exact reactions catalyzed by this enzyme in vivo remain unknown.
   follows step 5
8. (indol-3-yl)acetate + L-glutamate + ATP => H+ + (indol-3-yl)acetyl-L-glutamate + AMP + pyrophosphate (EC 6.3)
   enzyme: indole-3-acetyl-glutamate synthetase [Arabidopsis thaliana], encoded by AT1G28130; evidence: PMID 15659623. Note: By conjugating amino acids to the potent phytohormone, indole-3-acetic acid (IAA), this enzyme helps to reduce the level of free auxin available in cells. GH3.17 can use a wide variety of amino acids as substrates in vitro, but the exact reactions catalyzed by this enzyme in vivo remain unknown.
   enzyme: indole-3-acetyl-glutamate synthetase [Arabidopsis thaliana], encoded by AT2G23170, AT4G37390; evidence: PMID 15659623. Note: By conjugating amino acids to the potent phytohormone, indole-3-acetic acid (IAA), this enzyme helps to reduce the level of free auxin available in cells. GH3.2 can use a wide variety of amino acids as substrates and it can also act on indole-3-butyric acid in vitro, but the exact reactions catalyzed by this enzyme in vivo remain unknown.
   enzyme: indole-3-acetyl-glutamate synthetase [Arabidopsis thaliana], encoded by AT4G27260; evidence: PMID 15659623. Note: By conjugating amino acids to the potent phytohormone, indole-3-acetic acid (IAA), this enzyme helps to reduce the level of free auxin available in cells. GH3.5 can use a wide variety of amino acids as substrates and it can also act on indole-3-butyric acid in vitro, but the exact reactions catalyzed by this enzyme in vivo remain unknown.
   enzyme: indole-3-acetyl-glutamate synthetase [Arabidopsis thaliana], encoded by AT5G54510; evidence: PMID 15659623. Note: By conjugating amino acids to the potent phytohormone, indole-3-acetic acid (IAA), this enzyme helps to reduce the level of free auxin available in cells. GH3.6 can use a wide variety of amino acids as substrates and it can also act on indole-3-butyric acid in vitro, but the exact reactions catalyzed by this enzyme in vivo remain unknown.
   enzyme: indole-3-acetyl-glutamate synthetase [Arabidopsis thaliana], encoded by AT1G59500; evidence: PMID 15659623. Note: By conjugating amino acids to the potent phytohormone, indole-3-acetic acid (IAA), this enzyme helps to reduce the level of free auxin available in cells. GH3.4 can use a wide variety of amino acids as substrates and it can also act on indole-3-butyric acid in vitro, but the exact reactions catalyzed by this enzyme in vivo remain unknown.
   follows step 5, 6
9. (indol-3-yl)acetate + L-aspartate + ATP => H+ + (indol-3-yl)acetyl-L-aspartate + AMP + pyrophosphate (EC 6.3)
   enzyme: indole-3-acetyl-aspartate synthetase [Arabidopsis thaliana], encoded by AT1G28130; evidence: PMID 15659623. Note: By conjugating amino acids to the potent phytohormone, indole-3-acetic acid (IAA), this enzyme helps to reduce the level of free auxin available in cells. GH3.17 can use a wide variety of amino acids as substrates in vitro, but the exact reactions catalyzed by this enzyme in vivo remain unknown.
   enzyme: indole-3-acetyl-aspartate synthetase [Arabidopsis thaliana], encoded by AT2G23170; evidence: PMID 15659623. Note: By conjugating amino acids to the potent phytohormone, indole-3-acetic acid (IAA), this enzyme helps to reduce the level of free auxin available in cells. GH3.2 can use a wide variety of amino acids as substrates and it can also act on indole-3-butyric acid in vitro, but the exact reactions catalyzed by this enzyme in vivo remain unknown.
   enzyme: indole-3-acetyl-aspartate synthetase [Arabidopsis thaliana], encoded by AT4G27260; evidence: PMID 15659623. Note: By conjugating amino acids to the potent phytohormone, indole-3-acetic acid (IAA), this enzyme helps to reduce the level of free auxin available in cells. GH3.5 can use a wide variety of amino acids as substrates and it can also act on indole-3-butyric acid in vitro, but the exact reactions catalyzed by this enzyme in vivo remain unknown.
   enzyme: indole-3-acetyl-aspartate synthetase [Arabidopsis thaliana], encoded by AT5G54510; evidence: PMID 15659623. Note: By conjugating amino acids to the potent phytohormone, indole-3-acetic acid (IAA), this enzyme helps to reduce the level of free auxin available in cells. GH3.6 can use a wide variety of amino acids as substrates and it can also act on indole-3-butyric acid in vitro, but the exact reactions catalyzed by this enzyme in vivo remain unknown.
   enzyme: indole-3-acetyl-aspatate synthetase [Arabidopsis thaliana], encoded by AT1G59500; evidence: PMID 15659623. Note: By conjugating amino acids to the potent phytohormone, indole-3-acetic acid (IAA), this enzyme helps to reduce the level of free auxin available in cells. GH3.4 can use a wide variety of amino acids as substrates and it can also act on indole-3-butyric acid in vitro, but the exact reactions catalyzed by this enzyme in vivo remain unknown.
   enzyme: indole-3-acetyl-asparate synthetase [Arabidopsis thaliana], encoded by AT4G37390; evidence: PMID 15659623. Note: By conjugating amino acids to the potent phytohormone, indole-3-acetic acid (IAA), this enzyme helps to reduce the level of free auxin available in cells. GH3.2 can use a wide variety of amino acids as substrates and it can also act on indole-3-butyric acid in vitro, but the exact reactions catalyzed by this enzyme in vivo remain unknown.
   follows step 5, 6, 7
10. (indol-3-yl)acetate + L-alanine + ATP => H+ + (indol-3-yl)acetyl-L-alanine + AMP + pyrophosphate (EC 6.3)
   enzyme: indole-3-acetyl-alanine synthetase [Arabidopsis thaliana], encoded by AT1G28130; evidence: PMID 15659623. Note: By conjugating amino acids to the potent phytohormone, indole-3-acetic acid (IAA), this enzyme helps to reduce the level of free auxin available in cells. GH3.17 can use a wide variety of amino acids as substrates in vitro, but the exact reactions catalyzed by this enzyme in vivo remain unknown.
   enzyme: indole-3-acetyl-alanine synthetase [Arabidopsis thaliana], encoded by AT4G27260; evidence: PMID 15659623. Note: By conjugating amino acids to the potent phytohormone, indole-3-acetic acid (IAA), this enzyme helps to reduce the level of free auxin available in cells. GH3.5 can use a wide variety of amino acids as substrates and it can also act on indole-3-butyric acid in vitro, but the exact reactions catalyzed by this enzyme in vivo remain unknown.
   enzyme: indole-3-acetyl-alanine sythetase [Arabidopsis thaliana], encoded by AT5G54510; evidence: PMID 15659623. Note: By conjugating amino acids to the potent phytohormone, indole-3-acetic acid (IAA), this enzyme helps to reduce the level of free auxin available in cells. GH3.6 can use a wide variety of amino acids as substrates and it can also act on indole-3-butyric acid in vitro, but the exact reactions catalyzed by this enzyme in vivo remain unknown.
   follows step 5, 6, 7, 8
11. (indol-3-yl)acetate + L-leucine + ATP => H+ + (indol-3-yl)acetyl-L-leucine + pyrophosphate + AMP (EC 6.3)
   enzyme: indole-3-acetyl-leucine synthetase [Arabidopsis thaliana], encoded by AT4G27260; evidence: PMID 15659623. Note: By conjugating amino acids to the potent phytohormone, indole-3-acetic acid (IAA), this enzyme helps to reduce the level of free auxin available in cells. GH3.5 can use a wide variety of amino acids as substrates and it can also act on indole-3-butyric acid in vitro, but the exact reactions catalyzed by this enzyme in vivo remain unknown.
   enzyme: indole-3-acetyl-leucine synthetase [Arabidopsis thaliana], encoded by AT4G37390; evidence: PMID 15659623. Note: By conjugating amino acids to the potent phytohormone, indole-3-acetic acid (IAA), this enzyme helps to reduce the level of free auxin available in cells. GH3.2 can use a wide variety of amino acids as substrates and it can also act on indole-3-butyric acid in vitro, but the exact reactions catalyzed by this enzyme in vivo remain unknown.
   follows step 5, 6, 7, 8, 9

Genes (13): Glyma.14G198100, UGT74D1, iaglu, Glyma.10G262700, Glyma.17G166500, Glyma.02G231000, UGT84B1, AT1G28130, AT2G23170, AT4G27260, AT5G54510, AT1G59500, AT4G37390

Pathway name: superpathway of indole-3-acetate conjugate biosynthesis

Identifier: PWY-1782
Pathway class: Indole-3-acetate Inactivation
Sub-pathways: indole-3-acetate inactivation IX; indole-3-acetate inactivation VIII
Linked pathways: (indol-3-yl)acetate -> indole-3-acetate biosynthesis II
Expected taxonomic range: Embryophyta
References: PMID 9733548, 11830675

Summary:
There are at least two types of IAA conjugates: ester and amide conjugates. The ester conjugates are formed with sugars or polyols through an oxygen bridge, whereas the amide conjugates are formed with amino acids or polypeptides through an amide bond. The content of conjugates varies among different plants. Arabidopsis leaves contain predominantly amide conjugates while maize has been shown to possess various ester conjugates. IAA-polypeptides are proposed to constitute the bulk fraction of amide conjugates in Arabidopsis. A 35kDa protein covalently linked with IAA was detected using the bean IAP1 protein probe [PMID 11830675]. In addition to the amide conjugates IAA-glucose has been detected in Arabidopsis leaves. It is thought IAA-glucose is an intermediate in IAA metabolism. Unlike what is known in maize, the next coupling reaction has not been identified for IAA-glucose. Although considerable studies (esp. radio tracer experiments) have been carried out in the area of IAA amide conjugate biosynthesis in Arabidopsis, enzymes and enzymatic reactions are poorly characterized.
